Mitochondrial pathway: Branched-chain amino acid dehydrogenase complex
Species: Homo sapiens
Database: MitoCarta3.0 (Rath et al. 2021, PMID:33174596)
Parent terms: is a Amino acid metabolism

Members (6):
- BCKDHA (branched chain keto acid dehydrogenase E1 subunit alpha): (inner membrane)
- BCKDHB (branched chain keto acid dehydrogenase E1 subunit beta): (inner membrane)
- BCKDK (branched chain keto acid dehydrogenase kinase): (matrix)
- DBT (dihydrolipoamide branched chain transacylase E2): (matrix)
- DLD (dihydrolipoamide dehydrogenase): (matrix)
- PPM1K (protein phosphatase, Mg2+/Mn2+ dependent 1K): (matrix)
